Curated chemical-gene interactions, Comparative Toxicogenomics Database
Organism: Mus musculus

The compound results in decreased expression of mRNA:
- SERPINA3, Traf2 (PMID 35635602)

The compound results in decreased ubiquitination of protein:
- Klf2 (PMID 35635602)

The compound results in increased expression of protein:
- Klf2 (PMID 35635602)

The compound results in decreased secretion of protein:
- Pth (PMID 21541686)

The compound results in decreased expression of protein:
- Traf2 (PMID 35635602)

Interactions in context:
- the compound inhibits the reaction [Adenine results in decreased expression of KLF2 protein] (PMID 35635602)
- [the compound inhibits the reaction [Adenine results in increased expression of TRAF2 protein]] which results in decreased ubiquitination of and results in decreased degradation of KLF2 protein (PMID 35635602)
- [the compound results in decreased expression of TRAF2 protein] which results in decreased ubiquitination of KLF2 protein (PMID 35635602)
- TRAF2 protein inhibits the reaction [the compound results in increased expression of KLF2 protein] (PMID 35635602)
- the compound inhibits the reaction [Adenine results in increased expression of SERPINA3 protein] (PMID 35635602)
- the compound inhibits the reaction [Adenine results in increased expression of TRAF2 protein] (PMID 35635602)

Effects on cell and tissue processes:
- the compound results in decreased cell population proliferation, in Parathyroid Glands, Cells (PMID 21541686)
- the compound inhibits the reaction [Adenine results in increased positive regulation of neuron apoptotic process], in Brain (PMID 35635602)

Compound: Cinacalcet (MeSH D000069449)
